PLC4, phosphoinositide phospholipase C 4 (Arabidopsis thaliana)
============================================================

Lipid-related gene in the LIPID MAPS Proteome Database (LMP010848). Gene ID 835984. UniProt Q944C1.

Synonyms: ATPLC4; MZN1.19; MZN1_19; phosphatidylinositol-speciwc phospholipase C4; PLC4
Catalytic Activity: 1-phosphatidyl-1D-myo-inositol 4,5- bisphosphate + H(2)O = 1D-myo-inositol 1,4,5-trisphosphate + diacylglycerol.
Similarity: Contains 1 C2 domain.
Similarity: Contains 1 PI-PLC X-box domain.
Similarity: Contains 1 PI-PLC Y-box domain.
Similarity: Contains C2 domain.
Similarity: Contains PI-PLC X-box domain.
Similarity: Contains PI-PLC Y-box domain.
GO function: phosphatidylinositol phospholipase C activity (IEA); signal transducer activity (IEA)
GO process: intracellular signal transduction (IEA); lipid catabolic process (IEA)
Domains: C2 domain; PLC-like phosphodiesterase, TIM beta/alpha-barrel domain; Phosphoinositide phospholipase C family; Phospholipase C, phosphatidylinositol-specific , X domain; Phospholipase C, phosphatidylinositol-specific, Y domain